N-terminal L-alanyl-L-prolyl-L-lysyl-[protein] (cpd42535) in ModelSEED biochemistry

Consumed in:
- S-Adenosyl-L-methionine + N-terminal L-alanyl-L-prolyl-L-lysyl-[protein] <=> S-Adenosyl-homocysteine + H+ + N-terminal N-methyl-L-alanyl-L-prolyl-L-lysyl-[protein] (rxn53632)
- 3 S-Adenosyl-L-methionine + N-terminal L-alanyl-L-prolyl-L-lysyl-[protein] <=> 3 S-Adenosyl-homocysteine + 3 H+ + N-terminal N,N,N-trimethyl-L-alanyl-L-prolyl-L-lysyl-[protein] (rxn53750)